MNXR167985: arachidonate 12-lipoxygenase

Reaction: (14S)-hydroperoxy-(4Z,7Z,10Z,12E,16Z,19Z)-docosahexaenoate = (4Z,7Z,10Z,13Z,16Z,19Z)-docosahexaenoate + O2
Mass and charge balanced.
EC numbers: 1.13.11.31 (arachidonate 12-lipoxygenase)

The same reaction in each source database:
- MetaCyc RXN-23009: (4Z,7Z,10Z,13Z,16Z,19Z)-docosahexaenoate + dioxygen => (14S)-HpDHA
- Rhea 41332: (4Z,7Z,10Z,13Z,16Z,19Z)-docosahexaenoate + O2 = (14S)-hydroperoxy-(4Z,7Z,10Z,12E,16Z,19Z)-docosahexaenoate
- Rhea 43472: (4Z,7Z,10Z,13Z,16Z,19Z)-docosahexaenoate + O2 = 14-hydroperoxy-(4Z,7Z,10Z,12E,16Z,19Z)-docosahexaenoate
